Organism: Methanococcus maripaludis (strain C5 / ATCC BAA-1333)

Sub-pathway: L-valine from pyruvate
Step 2 of 4: Ketol-acid reductoisomerase (NADP(+)), gene ilvC (MmarC5_0922), UniProt A4FYE4, EC 1.1.1.86
  (2R)-2,3-dihydroxy-3-methylbutanoate + NADP(+) = (2S)-2-acetolactate + NADPH + H(+) [RHEA:22068]
  (2R,3R)-2,3-dihydroxy-3-methylpentanoate + NADP(+) = (S)-2-ethyl-2-hydroxy-3-oxobutanoate + NADPH + H(+) [RHEA:13493]
  Cofactors: Mg(2+)
  Function: Involved in the biosynthesis of branched-chain amino acids (BCAA). Catalyzes an alkyl-migration followed by a ketol-acid reduction of (S)-2-acetolactate (S2AL) to yield (R)-2,3-dihydroxy-isovalerate. In the isomerase reaction, S2AL is rearranged via a Mg-dependent methyl migration to produce 3-hydroxy-3-methyl-2-ketobutyrate (HMKB). In the reductase reaction, this 2-ketoacid undergoes a metal-dependent reduction by NADPH to yield (R)-2,3-dihydroxy-isovalerate.
  Evidence for the pathway: by sequence model
Step 3 of 4: Dihydroxy-acid dehydratase, gene ilvD (MmarC5_1356), UniProt A4FZM0, EC 4.2.1.9
  (2R)-2,3-dihydroxy-3-methylbutanoate => 3-methyl-2-oxobutanoate + H2O [RHEA:24809]
  (2R,3R)-2,3-dihydroxy-3-methylpentanoate => (S)-3-methyl-2-oxopentanoate + H2O [RHEA:27694]
  Cofactors: [2Fe-2S] cluster, Mg(2+)
  Function: Functions in the biosynthesis of branched-chain amino acids. Catalyzes the dehydration of (2R,3R)-2,3-dihydroxy-3-methylpentanoate (2,3-dihydroxy-3-methylvalerate) into 2-oxo-3-methylpentanoate (2-oxo-3-methylvalerate) and of (2R)-2,3-dihydroxy-3-methylbutanoate (2,3-dihydroxyisovalerate) into 2-oxo-3-methylbutanoate (2-oxoisovalerate), the penultimate precursor to L-isoleucine and L-valine, respectively.
  Evidence for the pathway: by sequence model

Pathway: L-valine biosynthesis (amino-acid biosynthesis) in Methanococcus maripaludis (strain C5 / ATCC BAA-1333).
